Reaction: CTP + N-methylethanolamine phosphate + H(+) = diphosphate + CDP-N-methylethanolamine
Mass and charge balanced.

The same reaction in each source database:
- KEGG: CTP + N-Methylethanolamine phosphate <=> Diphosphate + CDP-N-methylethanolamine
- MetaCyc: H+ + N-methylethanolamine phosphate + CTP => CDP-N-methylethanolamine + diphosphate
- Rhea: N-methylethanolamine phosphate + CTP + H(+) = CDP-N-methylethanolamine + diphosphate
- ModelSEED: CTP + N-Methylethanolamine phosphate = PPi + CDP-N-methylethanolamine

Names: CTP:N-methylethanolamine-phosphate cytidylyltransferase; CTP:P-MEA cytidylyltransferase; N-methylphosphoethanolamine cytidylyltransferase; R03375; monomethylethanolamine phosphate cytidylyltransferase; rxn75_r
EC numbers: 2.7.7.57 (N-methylphosphoethanolamine cytidylyltransferase)
Source identifiers: KEGG R03375, MetaCyc 2.7.7.57-RXN, Rhea 10576, ModelSEED rxn02421, ModelSEED rxn33595
MetaNetX MNXR108130
